Repositioning Trimebutine Maleate as a Cancer Treatment Targeting Ovarian Cancer Stem Cells
Repositioning Trimebutine Maleate as a Cancer Treatment Targeting Ovarian Cancer Stem Cells. Heejin Lee, et al. Cells. 2021 Apr;10(4):918. PMC8072797, F5

Proposed mechanism of TM in ovarian CSCs. (a) In ovarian CSCs environment, the amplified Ca2+ channel functions to maintain stemmness and cell proliferation through the AKT, ERK or Wnt pathway. The amplified BKCa channel functions to further activate the wnt/ β-catenin pathway through hyperpolarized membrane potential. (b) When the BKCa channel is inhibited by selective inhibitor, such as paxillin, the Ca2+ channel is further activated by positive feedback following membrane depolarization. Increasing of intracellular Ca2+ concentration is enough to maintain stemness and proliferation. (c) When the Ca2+ channel is inhibited by a selective inhibitor, such as manidipine, the BKCa channel activity enables the maintenance of a weak stemness and, therefore, requires a stronger Ca2+ channel blockade to induce cell death. (d) When the Ca2+ channel and BKCa channel are blocked simultaneously by TM, though weakly, it is enough to disrupt stemness and induce cell death.

Automatic matches of the figure's words to Homo sapiens gene names (unchecked): WNT1, WNT2, WNT2B, WNT3, WNT3A, WNT4, WNT6, WNT7A, WNT7B, WNT8A, WNT8B, WNT9A, WNT9B, WNT10A, WNT10B, WNT11, WNT16, WNT5A, WNT5B, CTNNB1, POU5F1, POU5F1P3, POU5F1P4, SOX2, AKT1, AKT2, AKT3, EIF2AK3, EPHB2, MAPK1, MAPK3
